Class: enzyme

Ligands:
1. beta ph61 (inhibitor, inhibition; pKi 8.3; human; PMID 3512826)

Target: chymotrypsinogen B1
Family: S1: Chymotrypsin
Genes: human CTRB1; mouse Ctrb1